Data on one enzyme class from the literature (BRENDA) (part 2 of 2)
Reaction: Selective cleavage of Arg-/- bond in fibrinogen, to form fibrin, and release fibrinopeptide A. The specificity of further degradation of fibrinogen varies with species origin of the enzyme

Mukherjee, A.K. The pro-coagulant fibrinogenolytic serine protease isoenzymes purified from Daboia russelii russelii venom coagulate the blood through factor V activation: role of glycosylation on enzymatic activity (2014), PLoS ONE, 9, e86823.
Organisms: Daboia russelii russelii
Substrates and products: Bovine fibrinogen + H2O -> ? (the fibrinogen degradation products are separated by RP-HPLC followed by mass spectrometric analysis); Bovine serum albumin + H2O -> ?; casein + H2O -> ?; D-Val-Leu-Lys-4-nitroanilide + H2O -> D-Val-Leu-Lys + 4-nitroaniline; Fibrin + H2O -> ?; human plasma fibrinogen + H2O -> ? (the fibrinogen degradation products are separated by RP-HPLC followed by mass spectrometric analysis); specific activity of these protease isoenzymes against various protein substrates, overview. No activity with bovine serum globulin and azocasein; N-benzoyl-Ile-Glu-Gly-Arg 4-nitroanilide + H2O -> N-benzoyl-Ile-Glu-Gly-Arg + 4-nitroaniline; N-benzoyl-Phe-Val-Arg-4-nitroanilide + H2O -> N-benzoyl-Phe-Val-Arg + 4-nitroaniline; Nalpha-benzoyl-L-Arg-4-nitroanilide + H2O -> Nalpha-benzoyl-L-Arg + 4-nitroaniline; Nalpha-tosyl-Gly-Pro-Arg-4-nitroanilide + H2O -> Nalpha-tosyl-Gly-Pro-Arg + 4-nitrolaniline
KM: 0.0066 mM for human plasma fibrinogen (pH 7.4, 37°C, isozyme RV-FVPalpha); 0.00952 mM for human plasma fibrinogen (pH 7.4, 37°C, isozyme RV-FVPbeta); 0.01 mM for human plasma fibrinogen (pH 7.4, 37°C, isozyme RV-FVPgamma); 0.0105 mM for human plasma fibrinogen (pH 7.4, 37°C, isozyme RV-FVPdelta)
kcat: 0.31 s-1 for human plasma fibrinogen (pH 7.4, 37°C, isozyme RV-FVPdelta); 0.33 s-1 for human plasma fibrinogen (pH 7.4, 37°C, isozyme RV-FVPbeta); 0.34 s-1 for human plasma fibrinogen (pH 7.4, 37°C, isozyme RV-FVPgamma); 1.042 s-1 for human plasma fibrinogen (pH 7.4, 37°C, isozyme RV-FVPalpha)
Specific activity: isozyme RV-FVPa, no other protease isoenzyme, displays cytotoxicity towards MCF-7 or Colo-205 cells. 250 nM of isozyme inhibits 31.7% and 6.4% of growth of MCF-7 and Colo-205 cells, respectively, after 72 h of incubation
Localisation: extracellular
Source tissue: venom (Russell's viper venom)
Post-translational modification: glycoprotein (sugar content of isozymes of 42-44%, overview. Partial deglycosylation under denaturing conditions by PNGase F)
Subunits: x * 23000, about , deglycosylated isozymes, SDS-PAGE, x * 38000, isozyme RV-FVPalpha, SDS-PAGE, x * 39000, isozyme RV-FVPbeta and isozyme RV-FVPgamma, SDS-PAGE, x* 40000, isozyme RV-FVPdelta, SDS-PAGE, x * 32901, isozyme RV-FVPalpha, mass spectrometry, x * 33363, isozyme RV-FVPbeta, mass spectrometry, x * 333571, isozyme RV-FVPgamma, mass spectrometry, x* 34594, isozyme RV-FVPdelta, mass spectrometry
Molecular weight: 23000 Da (x * 23000, about , deglycosylated isozymes, SDS-PAGE, x * 38000, isozyme RV-FVPalpha, SDS-PAGE, x * 39000, isozyme RV-FVPbeta and isozyme RV-FVPgamma, SDS-PAGE, x* 40000, isozyme RV-FVPdelta, SDS-PAGE, x * 32901, isozyme RV-FVPalpha, mass spectrometry, x * 33363, isozyme RV-FVPbeta, mass spectrometry, x * 333571, isozyme RV-FVPgamma, mass spectrometry, x* 34594, isozyme RV-FVPdelta, mass spectrometry); 32901 Da (x * 23000, about , deglycosylated isozymes, SDS-PAGE, x * 38000, isozyme RV-FVPalpha, SDS-PAGE, x * 39000, isozyme RV-FVPbeta and isozyme RV-FVPgamma, SDS-PAGE, x* 40000, isozyme RV-FVPdelta, SDS-PAGE, x * 32901, isozyme RV-FVPalpha, mass spectrometry, x * 33363, isozyme RV-FVPbeta, mass spectrometry, x * 333571, isozyme RV-FVPgamma, mass spectrometry, x* 34594, isozyme RV-FVPdelta, mass spectrometry); 33363 Da (x * 23000, about , deglycosylated isozymes, SDS-PAGE, x * 38000, isozyme RV-FVPalpha, SDS-PAGE, x * 39000, isozyme RV-FVPbeta and isozyme RV-FVPgamma, SDS-PAGE, x* 40000, isozyme RV-FVPdelta, SDS-PAGE, x * 32901, isozyme RV-FVPalpha, mass spectrometry, x * 33363, isozyme RV-FVPbeta, mass spectrometry, x * 333571, isozyme RV-FVPgamma, mass spectrometry, x* 34594, isozyme RV-FVPdelta, mass spectrometry); 38000 Da (x * 23000, about , deglycosylated isozymes, SDS-PAGE, x * 38000, isozyme RV-FVPalpha, SDS-PAGE, x * 39000, isozyme RV-FVPbeta and isozyme RV-FVPgamma, SDS-PAGE, x* 40000, isozyme RV-FVPdelta, SDS-PAGE, x * 32901, isozyme RV-FVPalpha, mass spectrometry, x * 33363, isozyme RV-FVPbeta, mass spectrometry, x * 333571, isozyme RV-FVPgamma, mass spectrometry, x* 34594, isozyme RV-FVPdelta, mass spectrometry); 39000 Da (x * 23000, about , deglycosylated isozymes, SDS-PAGE, x * 38000, isozyme RV-FVPalpha, SDS-PAGE, x * 39000, isozyme RV-FVPbeta and isozyme RV-FVPgamma, SDS-PAGE, x* 40000, isozyme RV-FVPdelta, SDS-PAGE, x * 32901, isozyme RV-FVPalpha, mass spectrometry, x * 33363, isozyme RV-FVPbeta, mass spectrometry, x * 333571, isozyme RV-FVPgamma, mass spectrometry, x* 34594, isozyme RV-FVPdelta, mass spectrometry); 333571 Da (x * 23000, about , deglycosylated isozymes, SDS-PAGE, x * 38000, isozyme RV-FVPalpha, SDS-PAGE, x * 39000, isozyme RV-FVPbeta and isozyme RV-FVPgamma, SDS-PAGE, x* 40000, isozyme RV-FVPdelta, SDS-PAGE, x * 32901, isozyme RV-FVPalpha, mass spectrometry, x * 33363, isozyme RV-FVPbeta, mass spectrometry, x * 333571, isozyme RV-FVPgamma, mass spectrometry, x* 34594, isozyme RV-FVPdelta, mass spectrometry)
pH optimum: 7.4 (assay at)
Temperature optimum: 37 °C (assay at)

Leonardi, A.; Sajevic, T.; Latinovic, Z.; Pungercar, J.; Lang Balija, M.; Trampus Bakija, A.; Vidmar, R.; Halassy, B.; Krizaj, I. Structural and biochemical characterisation of VaF1, a P-IIIa fibrinogenolytic metalloproteinase from Vipera ammodytes ammodytes venom (2015), Biochimie, 109, 78-87 .
Organisms: Vipera ammodytes ammodytes
Substrates and products: Collagen IV + H2O -> ? (partial hydrolysis); factor X + H2O -> ? (low activity, the heavy chain of factor X is more susceptible to hydrolysis by VaF1 than the light chain whose hydrolysis is observed only after prolonged incubation, partial hydrolysis); Fibronectin + H2O -> ? (partial hydrolysis); Insulin B-chain + H2O -> ?; enzyme VaF1 degrades collagen IV, nidogen and fibronectin, components of the extracellular matrix in vitro, although with low efficacy and narrow specificity. Although VaF1 possesses a collagen-binding sequence in its disintegrin-like domain, VaF1 displays no effect on collagen-induced platelet aggregation in vitro. The two major coagulation factors, FX and prothrombin, and the fibrinolysis factor, plasminogen, are only partially hydrolysed by VaF1 in vitro. FX and plasminogen are degraded also very slowly. None of the degradation products detected by SDS-PAGE analysis has the same apparent molecular mass as the heavy chains of the activated factors, FXa, alpha-thrombin and plasmin, overview. No activity with laminin; plasminogen + H2O -> ? (low activity, partial hydrolysis); prothrombin + H2O -> ? (low activity, partial hydrolysis)
Function: physiological function (enzyme VaF1 is a high molecular mass metalloproteinase with alpha-fibrinogenolytic activity from nose-horned viper (Vipera ammodytes ammodytes) venom)
Localisation: extracellular
Source tissue: venom
Post-translational modification: glycoprotein (the enzyme is a single-chain glycoprotein. Two consensus N-glycosylation sites are present in the sequence of VaF1, but the extent of its glycosylation is low, only 5.2% of the total molecular mass. Deglycosylation by peptide N-glycosidase F)
Subunits: x * 49700, about, mass spectrometry; the typical P-IIIa subclass snake venom metalloproteinase VaF1 is composed of metalloproteinase domain, disintegrin-like domain, and cysteine-rich domain. Enzyme protein Edman sequencing and mass spectrometry
pH optimum: 8.5 (assay at)
Temperature optimum: 37 °C (assay at)
pI: 5.8 (isoelectric focusing)
Cloning: DNA and amino acid sequence determination and analysis
Purification: native enzyme from venom by cation exchange chromatography, dialysis, and anion exchange chromatography
Application: medicine (in standard experimental conditions VaF1 is not recognised by antiserum against the whole venom, so it can contribute to postserotherapy complications, such as ineffective blood coagulation, in the envenomed patient)

Eickhoff, R.M.; Kroh, A.; Ruebsamen, K.; Heise, D.; Binneboesel, M.; Klinge, U.; Neumann, U.P.; Klink, C.D. AK03, a new recombinant fibrinogenase prevents abdominal adhesions in a rat model without systemic side effects (2018), J. Surg. Res., 222, 85-92 .
Organisms: Calloselasma rhodostoma
Application: medicine (a recombinant fusion protein with a pharmacodynamically inert large protein domain effectively prevents peritoneal adhesions without causing side effects, notably systemic fibrinogen depletion, bleeding, or impaired wound repair)

Latinovic, Z.; Leonardi, A.; Kovacic, L.; Koh, C.; Sribar, J.; Bakija, A.; Venkateswarlu, D.; Kini, R.; Krizaj, I. The first intrinsic tenase complex inhibitor with serine protease structure offers a new perspective in anticoagulant therapy (2018), Thromb. Haemost., 118, 1713-1728 .
Organisms: Vipera ammodytes ammodytes
Substrates and products: binding of enzyme VaaSPH-1 to lipids, overview
Function: construction of a three-dimensional model of VaaSPH-1 bound to FVIIIa; physiological function (a glycoprotein from the nose-horned viper (Vipera ammodytes ammodytes [Vaa]) venom, Vaa serine proteinase homolog 1 (VaaSPH-1), structurally is a serine protease but without an enzymatic activity. It exhibits potent anticoagulant action in human blood. One of its targets in the blood coagulation system is FVIIIa of the intrinsic tenase complex, where VaaSPH-1 antagonizes the binding of FIXa. VaaSPH-1 also inhibits extrinsic tenase activity)
Application: drug development (VaaSPH-1 represents a very promising template to design low molecular mass FVIIIa-directed anticoagulant substances, based on structural features of the interaction surface between VaaSPH-1 and FVIIIa. Construction of a three-dimensional model of VaaSPH-1 bound to FVIIIa. The model exposes the 157-loop and the preceding alpha-helix as the most appropriate structural elements of VaaSPH-1 to be considered as a guideline to synthesize small FVIIIa-binding molecules, potential different generation of anticoagulants); medicine (components of the intrinsic blood coagulation pathway, among them factor VIIIa (FVIIIa), have been recognized as suitable therapeutic targets to treat venous thromboembolism, pathological process behind two very serious cardiovascular diseases, deep vein thrombosis and pulmonary embolism. Enzyme VaaSPH-1 cab be a safe anticoagulant since it lacks proteolytic activity different from the contemporary drugs, which frequently induce excessive bleeding and other complications, during medical application. VaaSPH-1 is unlikely to be orally available for chronic usage as it has molecular mass of 35 kDa)

Madrigal, M.; Alape-Giron, A.; Barboza-Arguedas, E.; Aguilar-Ulloa, W.; Flores-Dixadaz, M. Identification of B cell recognized linear epitopes in a snake venom serine proteinase from the central American bushmaster Lachesis stenophrys (2017), Toxicon, 140, 72-82 .
Organisms: Deinagkistrodon acutus, Lachesis stenophrys
Function: evolution (the enzyme belongs to the peptidase S1 family, snake venom subfamily) [Deinagkistrodon acutus]; determination of 13 surface-located B cell-recognized linear epitopes of a Lachesis stenophrys venom serine proteinase. The corresponding peptides are synthesized and their immunoreactivity is analyzed against a panel of experimental and therapeutic antivenoms. Molecular modeling of the Lachesis stenophrys enzyme using as a template the structure of the Deinagkistrodon acutus Dav-PA serine proteinase (Q9I8X1), which displays the highest degree of sequence similarity to the Lachesis stenophrys enzyme among proteins of known 3D structure, and the surface-located epitopes are identified in the protein model using iCn3D [Lachesis stenophrys]; molecular modeling of the Lachesis stenophrys enzyme (Q072L7) using as a template the structure of the Deinagkistrodon acutus Dav-PA serine proteinase (Q9I8X1), which displays the highest degree of sequence similarity to the Lachesis stenophrys enzyme among proteins of known 3D structure, and the surface-located epitopes are identified in the protein model using iCn3D [Deinagkistrodon acutus]
Localisation: extracellular [Lachesis stenophrys, Deinagkistrodon acutus]
Source tissue: venom [Lachesis stenophrys, Deinagkistrodon acutus]
Application: medicine (the identification and characterization of relevant epitopes recognized by B cells in snake venom toxins may provide valuable information for the preparation of immunogens that help in the production of improved therapeutic antivenoms) [Lachesis stenophrys, Deinagkistrodon acutus]

Siigur, J.; Aaspollu, A.; Siigur, E. Biochemistry and pharmacology of proteins and peptides purified from the venoms of the snakes Macrovipera lebetina subspecies (2019), Toxicon, 158, 16-32 .
Organisms: Macrovipera lebetina, Macrovipera lebetina cernovi, Macrovipera lebetina lebetina, Macrovipera lebetina obtusa, Macrovipera lebetina transmediterranea
Natural substrates and products: fibrinogen + H2O -> fibrin + fibrinopeptide A (cleavage in the alpha-chain) [Macrovipera lebetina]; fibrinogen + H2O -> fibrin + fibrinopeptide A (cleavage in the alpha-chain, low activity) [Macrovipera lebetina]; fibrinogen + H2O -> fibrin + fibrinopeptide B (cleavage in the beta-chain) [Macrovipera lebetina]
Substrates and products: the enzyme shows no esterolytic activity [Macrovipera lebetina]; the thrombin-like enzyme VLCII hydrolyzes the chromogenic substrate Nalpha-benzyloxycarbonyl-L-arginine-4-nitroanilide hydrochloride, but not benzoylarginine ethyl ester (BAEE). The enzyme shows high coagulant activity against human plasma and cleaved both Aalpha- and Bbeta-chain of bovine fibrinogen [Macrovipera lebetina lebetina]; Nalpha-benzyloxycarbonyl-L-arginine-4-nitroanilide + H2O -> Nalpha-benzyloxycarbonyl-L-arginine + 4-nitroaniline [Macrovipera lebetina lebetina]
Inhibitors (-): diisopropylfluorophosphate [Macrovipera lebetina]; no inhibition by EDTA [Macrovipera lebetina]; PMSF [Macrovipera lebetina, Macrovipera lebetina lebetina]; Soybean trypsin inhibitor (partial inhibition) [Macrovipera lebetina]
Function: metabolism (proteases of venoms from subspecies of Macrovipera lebetina affecting blood coagulation cascade, overview) [Macrovipera lebetina, Macrovipera lebetina cernovi, Macrovipera lebetina lebetina, Macrovipera lebetina obtusa, Macrovipera lebetina transmediterranea]; physiological function (the enzyme degrades the fibrinogen alpha-chain. VLAF is active on casein but not on esters and amides of arginine. It splits the oxidized insulin B-chain at Tyr16-Leu17, Phe24-Phe25 and Phe25-Tyr26, and glucagon at Tyr10-Ser11, Leu14-Asp15 and Leu26-Met27. Alpha-fibrinogenase has N-terminal similarity with snake venom arginine esterases but does not hydrolyze the esters of arginine, lysine and tyrosine. The enzyme has strong proteolytic activity and degrades the alpha-chain of fibrinogen altering its clottability by thrombin) [Macrovipera lebetina]; physiological function (VLBF cleaves in fibrinogen the Bbeta-chain first and later also the Aalpha-chain. VLBF is a glycoprotein containing 23% of neutral sugars, and has extremely high thermostability. The enzyme is active on esters and amides of arginine, but not lysine esters. Beta-fibrinogenase is a typical arginine esterase, which hydrolyzes esters and amides of arginine and attacks mainly the beta-chain of fibrinogen) [Macrovipera lebetina]; physiological function (VLCII displays proaggregating effect on human platelet in a concentration-dependent manner with absence of lag time) [Macrovipera lebetina lebetina]
Localisation: extracellular [Macrovipera lebetina, Macrovipera lebetina cernovi, Macrovipera lebetina lebetina, Macrovipera lebetina obtusa, Macrovipera lebetina transmediterranea]
Source tissue: venom (Latoxan, toxin profile, overview) [Macrovipera lebetina lebetina]; venom (the proteome of the Macrovipera lebetina transmediterranea venom is estimated to belong to a limited protein families: natriuretic peptides, short disintegrin, dimeric disintegrin, disintegrin/cystein rich protein, C-type lectin-like protein, vascular endothelial growth factor (VEGF), Zn2+ metalloproteinases, serine proteinases, phospholipase A2. L-amino acid oxidase, hyaluronidase, phosphodiesterase, 5'-nucleotidase, nerve growth factor have not been identified by this proteomic analysis, toxin profile, overview) [Macrovipera lebetina transmediterranea]; venom (toxin profile, overview) [Macrovipera lebetina, Macrovipera lebetina cernovi]; venom (venom from the Armenian mountain viper Macrovipera lebetina obtusa contains proteins of only 9 families: Zn2+-dependent metalloproteinases, serine proteinases, PLA2, L-amino acid oxidase, C-type lectin-like protein, cysteine-rich secretory protein (CRISP), monomeric and dimeric disintegrins, DC-fragment and bradykinin-potentiating/C-natriuretic peptides (BPP/C-NP), toxin profile, overview) [Macrovipera lebetina obtusa]
Subunits: x * 60000, SDS-PAGE [Macrovipera lebetina lebetina]; x * 42200, SDS-PAGE [Macrovipera lebetina]; x * 31100, SDS-PAGE [Macrovipera lebetina]
pI: 3 (below) [Macrovipera lebetina]; 9.3 (above) [Macrovipera lebetina]
Application: analysis (the enzyme may be useful for developing potential diagnostic agents for detecting coagulation disorders) [Macrovipera lebetina lebetina]

Enzyme: EC 3.4.21.74: venombin A.
Mukherjee 2014, Protein: isozymes RV-FVPalpha, RV-FVPbeta, RV-FVPgamma, and RV-FVPdelta
Mukherjee 2014, Names used: RVV protease
Leonardi 2015, Protein: A0A0B4U9L8
Leonardi 2015, Names used: metalloproteinase 1 (UniProt); VaF1
Eickhoff 2018, Protein: P26324
Eickhoff 2018, Names used: Ancrod
Latinovic 2018, Protein: A0A1I9KNP0
Latinovic 2018, Names used: Vaa serine proteinase homolog 1; VaaSPH-1
Madrigal 2017, Protein: Q9I8X1 (i.e. Agkistrodon acutus) [Deinagkistrodon acutus]; Q072L7 [Lachesis stenophrys]
Madrigal 2017, Names used: AaV-SP-II (UniProt) [Deinagkistrodon acutus]; Dav-PA [Deinagkistrodon acutus]; Lachesis stenophrys venom serine proteinase [Lachesis stenophrys]; snake venom serine protease (UniProt) [Lachesis stenophrys, Deinagkistrodon acutus]
Siigur 2019, Protein: E0Y419, Q8JH85 (E0Y419: turanica; Q8JH85: turanica) [Macrovipera lebetina]
Siigur 2019, Names used: alpha-Fibrinogenase [Macrovipera lebetina]; beta-fibrinogenase [Macrovipera lebetina]; coagulant serine protease [Macrovipera lebetina lebetina]; VLAF [Macrovipera lebetina]; VLBF [Macrovipera lebetina]; VLCII [Macrovipera lebetina lebetina]